Compound: 1,3,6,8-Tetrachlorodibenzo-p-dioxin
KEGG compound C11059
Also called: 1,3,6,8-Tetrachlorodibenzodioxin; 1,3,6,8-TCDD

Properties
  Formula: C12H4Cl4O2
  Exact mass: 319.8965
  Mol weight: 321.971

Cross-references
  CAS: 33423-92-6
  PubChem: 13241
  ChEBI: 27936
  NIKKAJI: J74.779C
